Curated lipid reactions of one Arabidopsis thaliana enzyme (SwissLipids):

1. (9Z)-octadecenoyl-CoA + 1,2-di-(9Z-octadecenoyl)-sn-glycerol => 1,2,3-tri-(9Z-octadecenoyl)-sn-glycerol + CoA (RHEA:38220)

Name of this entry: DGAT1 (Diacylglycerol O-acyltransferase 1, Q9SLD2), Arabidopsis thaliana.